Ammonium transporter MEP2 (MEP2, YNL142W, UniProt P41948)

Organism: Saccharomyces cerevisiae S288C
Location: Membrane; Multi-pass membrane protein
General function: Involved in ammonium transmembrane transporter activity
Specific function: Transporter for ammonium (both charged and uncharged NH3 and NH4) to use as a nitrogen source. The affinity of MEP2 is about twenty times higher than that of MEP1. MEP3 has the lowest affinity. Under ammonium limitation acts as an ammonium sensor, generating a signal that leads to pseudohyphal growth

Metabolites
Ammonium

Gene Ontology
Component: cell part; membrane
Function: substrate-specific transmembrane transporter activity; ion transmembrane transporter activity; cation transmembrane transporter activity; organic cation transmembrane transporter activity; ammonium transmembrane transporter activity; transporter activity; transmembrane transporter activity
Process: establishment of localization; transport; transmembrane transport

References
PMID 9234685, PMID 8619318, PMID 9169873, PMID 9482721, PMID 11069679, PMID 11486013, PMID 16847258